IL3: innate immunity interactions
Curated in InnateDB. Organism: Homo sapiens.

IL3 interacts with IL3RA (physical association). saturation binding, PMID 7957082; coimmunoprecipitation, PMID 8649415
IL3 interacts with NFATC1 (physical association; IL3 dna). chromatin immunoprecipitation assay, T cell, T-lymphocyte cell line, PMID 16498406
POU2F1 interacts with IL3 (physical association; IL3 dna). unspecified method, PMID 9047239; chromatin immunoprecipitation assay, T cell, T-lymphocyte cell line, PMID 16498406
RUNX1 interacts with IL3 (physical association; IL3 dna). unspecified method, PMID 9036972; chromatin immunoprecipitation assay, T cell, T-lymphocyte cell line, PMID 20506188
SMARCA4 interacts with IL3 (physical association; IL3 dna). chromatin immunoprecipitation assay, T cell, T-lymphocyte cell line, PMID 20506188
SMARCB1 interacts with IL3 (physical association; IL3 dna). chromatin immunoprecipitation assay, T cell, T-lymphocyte cell line, PMID 20506188